EC 3.2.1.99: arabinan endo-1,5-alpha-L-arabinanase (BRENDA) (part 4 of 4)
Reaction: endohydrolysis of (1->5)-alpha-arabinofuranosidic linkages in (1->5)-arabinans

Farro, E.G.S.; Leite, A.E.T.; Silva, I.A.; Filgueiras, J.G.; de Azevedo, E.R.; Polikarpov, I.; Nascimento, A.S. GH43 endo-arabinanase from Bacillus licheniformis Structure, activity and unexpected synergistic effect on cellulose enzymatic hydrolysis (2018), Int. J. Biol. Macromol., 117, 7-16 .
Organisms: Bacillus licheniformis, Bacillus licheniformis ATCC 14580
Protein: abnA (Q65GB9) [Bacillus licheniformis, Bacillus licheniformis ATCC 14580]
Substrates and products: linear arabinan + H2O -> ? (the enzyme is selective for linear arabinan) [Bacillus licheniformis, Bacillus licheniformis ATCC 14580]; the enzyme shows a synergic effect with the commercial cocktail Accellerase 1500 on cellulose hydrolysis. It weakens the interaction between cellulose fibers in filter paper, thus providing an increased access to the cellulases of the cocktail [Bacillus licheniformis, Bacillus licheniformis ATCC 14580]
Metals and ions: Ca2+ (activity is partially dependent of a bound Ca2+ since 70% of the maximal activity is preserved even when 1 mM EDTA is added to the reaction medium) [Bacillus licheniformis]; Co2+ (increases activity) [Bacillus licheniformis]; Mg2+ (increases activity) [Bacillus licheniformis]
Inhibitors (-): Cu2+ [Bacillus licheniformis]; EDTA [Bacillus licheniformis]; Ni2+ [Bacillus licheniformis]; Zn2+ [Bacillus licheniformis]
Molecular weight: 46769 Da (calculated from sequence) [Bacillus licheniformis]
pH optimum: 8 [Bacillus licheniformis]
pH range: 7-9 (pH 7.0: about 55% of maximal activity, pH 9.0: about 20% of maximal activity) [Bacillus licheniformis]
Temperature optimum: 45 °C [Bacillus licheniformis]
Temperature range: 30-60 °C (30°C: about 35% of maximal activity, 60°C: about 40% of maximal activity) [Bacillus licheniformis]
Thermal stability: adding CoCl2 hexahydrate results in a marked increase in melting temperature, of almost 10°C. Strontium chloride also stabilizes BlAbn1 against thermal denaturation [Bacillus licheniformis]
Cloning: expression in Escherichia coli [Bacillus licheniformis]
Names used: BlAbn1 [Bacillus licheniformis]; GH43 endo-arabinanase [Bacillus licheniformis]

Sindhu Shetty, K.; Johny, A.; Lekshmi, R.; Silva, J.; Shanmugham, S.; Madhavan, A. Mesocarp of Terminalia catappa L. - a potential and cost effective source for the production of alpha 1,5-L-endo-arabinase (2016), Int. J. ChemTech Res., 9, 222-227 .
Organisms: Terminalia catappa
Source tissue: endocarp (the mesocarp promotes the production of the enzyme (71%) when compared to the whole fruit (60.6%) and the other epicarp layers endocarp (26%) and kernel (28%). The mesocarp of Terminalia catappa is a potential and cost effective source for the production of alpha 1,5-L-endo-arabinase); fruit (the mesocarp promotes the production of the enzyme (71%) when compared to the whole fruit (60.6%) and the other epicarp layers endocarp (26%) and kernel (28%). The mesocarp of Terminalia catappa is a potential and cost effective source for the production of alpha 1,5-L-endo-arabinase); kernel (the mesocarp promotes the production of the enzyme (71%) when compared to the whole fruit (60.6%) and the other epicarp layers endocarp (26%) and kernel (28%). The mesocarp of Terminalia catappa is a potential and cost effective source for the production of alpha 1,5-L-endo-arabinase); mesocarp (the mesocarp promotes the production of the enzyme (71%) when compared to the whole fruit (60.6%) and the other epicarp layers endocarp (26%) and kernel (28%). The mesocarp of Terminalia catappa is a potential and cost effective source for the production of alpha 1,5-L-endo-arabinase)